NAD/NADH_PHOSPHORYLATION_AND_DEPHOSPHORYLATION
Arabidopsis thaliana, PlantGSEA

NAD/NADH phosphorylation and dephosphorylation

Collection: other

Genes (35):
- AT1G16700 (Alpha-helical ferredoxin)
- AT1G49140 (NADH dehydrogenase ubiquinone 1 beta subcomplex subunit 10-B-like protein (Complex I subunit NDUFS6))
- AT1G79010 (Alpha-helical ferredoxin)
- AT2G02050 (NADH-ubiquinone oxidoreductase B18 subunit)
- AT2G20360 (NAD(P)-binding Rossmann-fold superfamily protein)
- AT2G27730 (copper ion binding protein)
- AT2G31490 (neuronal acetylcholine receptor subunit alpha-5)
- AT2G33220 (GRIM-19 protein)
- AT2G42310 (ESSS subunit of NADH:ubiquinone oxidoreductase (complex I) protein)
- AT2G47690 (NADH-ubiquinone oxidoreductase-like protein)
- AT3G03100 (NADH:ubiquinone oxidoreductase, 17.2kDa subunit)
- AT3G08610 (NADH dehydrogenase ubiquinone 1 alpha subcomplex subunit)
- AT3G12260 (LYR family of Fe/S cluster biogenesis protein)
- AT3G57785 (ESSS subunit of NADH:ubiquinone oxidoreductase (complex I) protein)
- AT4G02580 (NADH-ubiquinone oxidoreductase 24 kDa subunit)
- AT4G16450 (NADH-ubiquinone oxidoreductase)
- AT4G20150 (excitatory amino acid transporter)
- AT5G11770 (NADH-ubiquinone oxidoreductase 20 kDa subunit)
- AT5G52840 (NADH-ubiquinone oxidoreductase-like protein)
- ATMG00070
- ATMG00285
- ATMG01320
- CI51 (51 kDa subunit of complex I)
- EMB1467 (NADH-ubiquinone dehydrogenase)
- FRO1 (ferric reduction oxidase 1)
- GAMMA CA2 (gamma carbonic anhydrase 2)
- GAMMA CA3 (gamma carbonic anhydrase 3)
- GAMMA CAL1 (gamma carbonic anhydrase like 1)
- GAMMA CAL2 (gamma carbonic anhydrase-like 2)
- nad7 (NADH dehydrogenase subunit 7)
- NADK1 (NAD kinase 1)
- NADK2 (NAD kinase 2)
- NADK3 (NAD(H) kinase 3)
- ndhI (NADH dehydrogenase subunit I)
- ndhJ (NADH dehydrogenase subunit J)
